BCS1L (BCS1-like (S. cerevisiae))
Signalling relations curated in SPIKE. Organism: Homo sapiens.

- Interacts with: DDX24 (IP) [PMID 16169070]